MNXR186851: reaction in the MetaNetX namespace

Reaction: a deoxyribonucleic acid + H2O = nucleoside 5'-phosphate
Not balanced or not checked.
Compounds:
- a deoxyribonucleic acid (MNXM162317; metacycM:DNA-N), C10H14O14P3*4, charge -3, SMILES [*]OP(=O)([O-])OC[C@H]1O[C@@H]([*])C[C@@H]1OP(=O)([O-])OC[C@H]1O[C@@H]([*])C[C@@H]1OP(=O)([O-])O[*]
- H2O (WATER; mnx:WATER), H2O, charge 0, SMILES [H]O[H]
- nucleoside 5'-phosphate (MNXM737906; chebi:16701), C5H9O6P*2, charge 0, SMILES [*][C@@H]1[C@H](O)[C@@H](COP(=O)(O)O)O[C@H]1[*]
EC numbers: 3.1.11.-

The same reaction in each source database:
- ModelSEED rxn46391: H2O + DNA-N = Nucleoside-Monophosphates
